EC 1.14 (BRENDA)
BRENDA pathways: carotenoid biosynthesis
KEGG pathways: Aminobenzoate degradation; Ascorbate and aldarate metabolism; Biosynthesis of 12-, 14- and 16-membered macrolides; Biosynthesis of secondary metabolites; Brassinosteroid biosynthesis; Carotenoid biosynthesis; Chloroalkane and chloroalkene degradation; Chlorocyclohexane and chlorobenzene degradation; Diterpenoid biosynthesis; Limonene and pinene degradation; Microbial metabolism in diverse environments; Polycyclic aromatic hydrocarbon degradation; Stilbenoid, diarylheptanoid and gingerol biosynthesis; Ubiquinone and other terpenoid-quinone biosynthesis
MetaCyc pathways: ascorbate recycling (cytosolic); astaxanthin biosynthesis (bacteria, fungi, algae); echinenone and zeaxanthin biosynthesis (Synechocystis); zeaxanthin biosynthesis